Retinol metabolism
Mus musculus pathway, WikiPathways WP1259
This pathway was inferred from Homo sapiens pathway WP716(r30274)] with a 86% conversion rate.
Classified as: retinol metabolic pathway

This pathway is about carotenoid metabolism. It is mainly created by the NuGO focusteam on Carotenoid metabolism. Finally it was subject to a text mining workflow which added some additional entities.

Steps of the pathway (the order is not curated; it follows the arrows of the diagram):
1. beta-carotene leads to Scarb1
2. beta-carotene leads to Cd36
3. Scarb1 leads to beta-carotene
4. beta-carotene leads to RAL
5. RAL leads to ROL
6. ROL leads to RE
7. RE + dietary lipids leads to RE
8. RE leads to all-trans ROL
9. RE leads to 11-cis ROL
10. all-trans ROL leads to RE
11. all-trans ROL leads to all-trans RAL
12. all-trans ROL leads to 9-cis ROL
13. all-trans ROL leads to 13,14 dehydro ROL
14. all-trans RAL leads to all-trans ROL
15. all-trans RAL leads to all-trans RA
16. all-trans RA leads to MAPK (dashed line)
17. 9-cis ROL leads to 9-cis RAL
18. 9-cis RAL leads to 9-cis ROL
19. 9-cis RAL leads to 9-cis RA
20. 13,14 dehydro ROL leads to 13,14 dehydro RAL
21. 13,14 dehydro RAL leads to 13,14 dehydro ROL
22. 13,14 dehydro RAL leads to 13,14 dehydro RA
23. 11-cis ROL leads to 11-cis RAL
24. Cd36 leads to beta-carotene
25. ROL leads to ROL
26. (Abcg8, Abcg5) leads to beta-carotene
27. Npc1l1 leads to beta-carotene
28. beta-carotene leads to beta-carotene
29. beta-carotene leads to beta-10'-apocarotenal
30. beta-carotene leads to all-trans RAL
31. beta-10'-apocarotenal leads to all-trans RAL (dashed line)
32. lycopene inhibits Bcmo1 (Bco1)
33. canthaxanthin inhibits Bcmo1 (Bco1)
34. (Rxrb, Rxra, Rxrg) leads to PPAR pathways
35. (Rxrb, Rxra, Rxrg) leads to Sult1a1
36. nucleus leads to MAPK (dashed line)
37. (Rara, Rarg, Rarb) leads to Cyp26b1

Also drawn, without a connecting line: lutein; Bcmo1 (Bco1); Lrat; Lpl; Scarb1; beta-cryptoxanthin; Bcdo2 (Bco2); cryptoxanthin; Vitamin D3; alpha-carotene; zeaxanthin; ARAT; Aldh1a1; Dhrs3; astaxanthin; Aldh1a2; Adh1; Aldh1a3; violaxanthin; Retsat; Adh4; Rpe65; Rdh5; Rdh8; Cyp26a1; Rdh10; Rdh12; Cyp2e1; Sult2b1; Rlbp1; Crabp1; Rbp1; Crabp2; Rbp2; Rbp4; Rbp7

Gene products (39): Bco1, Rbp7, Aldh1a1, Rara, Aldh1a2, Abcg8, Rdh12, Rdh5, Dhrs3, Cyp26b1, Npc1l1, Aldh1a3, Abcg5, Lpl, Cyp2e1, Rpe65, Bco2, Scarb1, Sult2b1, Lrat, Rxrb, Rdh10, Retsat, Rbp1, Rxra, Adh4, Sult1a1, Cyp26a1, Cd36, Rarg, Rdh8, Adh1, Rxrg, Crabp2, Crabp1, Rlbp1, Rbp2, Rbp4, Rarb

Small molecules: beta-cryptoxanthin (HMDB0002268), zeaxanthin (HMDB0002789), lutein (HMDB0003233), lycopene (HMDB0003000), Vitamin D3 (HMDB0000876), cryptoxanthin (HMDB0002268), violaxanthin (HMDB0003101), canthaxanthin (HMDB0003154), astaxanthin (HMDB0002204), alpha-carotene (HMDB0003993)

Diagram labels: chylomicron; Enterocyte; RE + dietary lipids; Blood; Liver/other organs; Nucleus; Nuclear receptors; RPE-specific; 11-cis binding protein; Cytochrome P450 family; RA-binding proteins; ROL-binding proteins; all-trans-4-oxo dehydro RA; ROL=retinol; RAL=retinaldehyde, RA = retinoic acid, RE = retinyl ester, RPE = retinal pigment epithelium
Literature for components:
- zeaxanthin: PMID 3372162, 1444060, 8030600, 9828775
- lutein: PMID 3372162, 1595584, 1416048
- Vitamin D3: PMID 8483266, 12424335, 9627692, 2353161, 10227052, 11585356, 3019190, 8469562
- alpha-carotene: PMID 8017322, 12937841, 8878137, 9453379, 1669523, 12806616, 8948389
References:
- Torma H et al. (1996) Vitamin D analogs affect the uptake and metabolism of retinol by human epidermal keratinocytes in culture. J Investig Dermatol Symp Proc. PMID 9627692
- Khachik F et al. (1992) Separation and identification of carotenoids and their oxidation products in the extracts of human plasma. Anal Chem. PMID 1416048
- Amir H et al. (1999) Lycopene and 1,25-dihydroxyvitamin D3 cooperate in the inhibition of cell cycle progression and induction of differentiation in HL-60 leukemic cells. Nutr Cancer. PMID 10227052
- Olmedilla B et al. (1994) Seasonal and sex-related variations in six serum carotenoids, retinol, and alpha-tocopherol. Am J Clin Nutr. PMID 8017322
- Ruhl CE et al. (2003) Relation of elevated serum alanine aminotransferase activity with iron and antioxidant levels in the United States. Gastroenterology. PMID 12806616
- . PMID 8483266
- Sies H et al. (1992) Antioxidant functions of vitamins. Vitamins E and C, beta-carotene, and other carotenoids. Ann N Y Acad Sci. PMID 1444060
- Micozzi MS et al. (1992) Plasma carotenoid response to chronic intake of selected foods and beta-carotene supplements in men. Am J Clin Nutr. PMID 1595584
- Huet F et al. (1997) Vitamin A deficiency and nocturnal vision in teenagers with cystic fibrosis. Eur J Pediatr. PMID 9453379
- VandenLangenberg GM et al. (1996) Influence of using different sources of carotenoid data in epidemiologic studies. J Am Diet Assoc. PMID 8948389
- Balmer JE et al. (2002) Gene expression regulation by retinoic acid. J Lipid Res. PMID 12401878
- . PMID 8469562
- Boosalis MG et al. (1996) Acute phase response and plasma carotenoid concentrations in older women: findings from the nun study. Nutrition. PMID 8878137
- . PMID 1669523
- . PMID 9828775
- Johansson S et al. (2001) Vitamin A antagonizes calcium response to vitamin D in man. J Bone Miner Res. PMID 11585356
- . PMID 8030600
- Handelman GJ et al. (1988) Carotenoids in the human macula and whole retina. Invest Ophthalmol Vis Sci. PMID 3372162
- Hidiroglou M et al. (1986) Interrelationships among liposoluble vitamins in ruminants. Am J Vet Res. PMID 3019190
- Czeczuga-Semeniuk E et al. (2003) Preliminary identification of carotenoids in malignant and benign neoplasms of the breast and surrounding fatty tissue. Neoplasma. PMID 12937841
- . PMID 12424335
- Bendich A et al. (1989) Biological actions of carotenoids. FASEB J. PMID 2656356
- . PMID 2353161